ATOS-MONOMER (cpd28693) in ModelSEED biochemistry

Formed in:
- ATOC-MONOMER + PHOSPHO-ATOS <=> ATOS-MONOMER + PHOSPHO-ATOC (rxn27726)
Consumed in:
- ATP + ATOS-MONOMER <=> ADP + PHOSPHO-ATOS (rxn28763)